A KEGG ortholog group

[Diseases]
Syndromic intellectual developmental disorder (H02463)

[Functional classification]
KEGG Orthology (KO) > Brite Hierarchies > Protein families: genetic information processing > Ribosome biogenesis
Ribosome biogenesis > Eukaryotic type > Pre-60S particles > Ribosome quality control proteins

This ortholog is nuclear export mediator factor NEMF.
KEGG ortholog K24971
Symbol: NEMF, RQC2

[Genes in model organisms]
Homo sapiens (human): NEMF
Mus musculus (house mouse): Nemf
Drosophila melanogaster (fruit fly): Clbn
Caenorhabditis elegans (nematode): Y82E9BR.18
Saccharomyces cerevisiae (budding yeast): RQC2
Arabidopsis thaliana (thale cress): emb1441
Rattus norvegicus (rat): Nemf
Danio rerio (zebrafish): nemf
Schizosaccharomyces pombe (fission yeast): rqc2
Oryza sativa japonica (Japanese rice): 4352539

[Cross-references]
COG: COG1293

[References]
Bi X et al. Drosophila caliban, a nuclear export mediator, can function as a tumor suppressor in human lung cancer cells. Oncogene 24:8229-39 (2005) doi:10.1038/sj.onc.1208962
Brandman O et al. A ribosome-bound quality control complex triggers degradation of nascent peptides and signals translation stress. Cell 151:1042-54 (2012) doi:10.1016/j.cell.2012.10.044
